A human disease entry

## Genes
- (CDPX1) ARSL (arylsulfatase L)
- (CDPX2) EBP (EBP cholestenol delta-isomerase)

## Pathways
- Steroid biosynthesis (hsa00100)

## Networks
- Cholesterol biosynthesis (nt06034)

The disease described above: X-linked chondrodysplasia punctata
KEGG disease H01194
Category: Congenital malformation

Chondrodysplasia punctata (CDP) is a congenital disorder characterized by a skeletal abnormality, characterized by punctate calcification of the cartilage of the epiphyses, larynx and trachea. Different forms of CDP exist, the most common of which is inherited as an autosomal recessive trait (Rhizomelic CDP). CDP may also be inherited in a recessive and dominant X-linked fashion. The X-linked recessive CDP (CDPX1) characterized by facial anomalies with severe nasal hypoplasia, short stature, and distal phalangeal hypoplasia. Mutations in ARSE which encodes arylsulfatase E, showing a high sequence homology to steroid sulfatase. In X-linked dominant CDP (CDPX2), aberrant punctate calcification in cartilage is most prominent around the vertebral column, pelvis, and long bones. Additionally, CDPX2 patients may have asymmetric rhizomesomelia, sectorial cataracts, patchy alopecia, ichthyosis, and atrophoderma. It has been found that defects in D8-D7 sterol isomerase (EBP) cause CDPX2 and suggest a role for sterols in bone development.

## Subgroups
- X-linked recessive chondrodysplasia punctata (CDPX1)
- X-linked dominant chondrodysplasia punctata (CDPX2)

## Classification
- Human diseases in ICD-11 classification > 20 Developmental anomalies > Multiple developmental anomalies or syndromes > LD24  Syndromes with skeletal anomalies as a major feature
- Pathway-based classification of diseases > Lipid/glycolipid metabolism > nt06034  Cholesterol biosynthesis

## Comment
- Rhizomelic chondrodysplasia punctata is described in H00207. [DS:H00207]

## Cross-references
- ICD-11: LD24.04
- MeSH: C580533 D002806
- OMIM: 302950 302960

## References
- Brunetti-Pierri N et al. X-linked recessive chondrodysplasia punctata: spectrum of arylsulfatase E gene mutations and expanded clinical variability. Am J Med Genet A 117A:164-8 (2003) PMID:12567415 [ARSL]
- Braverman N et al. Mutations in the gene encoding 3 beta-hydroxysteroid-delta 8, delta 7-isomerase cause X-linked dominant Conradi-Hunermann syndrome. Nat Genet 22:291-4 (1999) PMID:10391219 [EBP]
